SQSTM1: innate immunity interactions
Curated in InnateDB. Organism: Homo sapiens.

- SMAD3 physically associates with SQSTM1 (physical association). coimmunoprecipitation, epithelial cell, embryonic kidney cell line, PMID 21988832
- SQSTM1 physically associates with NOD2 (physical association). anti tag coimmunoprecipitation, epithelial cell, embryonic kidney cell line, PMID 23437331